Pathway: pentose phosphate pathway
Organism: Azoarcus olearius

Class: Carbohydrate degradation

Sub-pathway: D-ribose 5-phosphate from D-ribulose 5-phosphate (non-oxidative stage)
Step 1 of 1: Ribose-5-phosphate isomerase A, gene rpiA (azo2826), UniProt A1K9D7, EC 5.3.1.6
  aldehydo-D-ribose 5-phosphate = D-ribulose 5-phosphate [RHEA:14657]
  Evidence for the pathway: by sequence model
